Kinetic measurements of one enzymatic reaction
Homo sapiens: prostaglandin-I synthase (EC 5.3.99.4), PTGIS (Q16647). Source: Characterization of heme environment and mechanism of peroxide bond cleavage in human prostacyclin synthase (PMID 16406803).
  - forward direction; tissue aorta

Reaction: Prostaglandin H2 + PGIS <-> Enzyme-ligand complex (SABIO-RK)